USA300HOU_1499 regulon
Staphylococcus aureus subsp. aureus USA300_TCH1516, Abasy Atlas

Targets (25):
- USA300HOU_0669, iron (Fe3+) ABC transporter membrane protein
- USA300HOU_0668, iron (Fe3+) ABC transporter ATP-binding protein
- Sauraur_010100013813, iron (Fe3+) ABC superfamily ATP binding cassette transporter, membrane protein
- Sauraur_010100013818, ferrichrome transport permease
- USA300HOU_0821, extracellular matrix protein-binding protein
- Sauraur_010100005157, hypothetical protein
- USA300HOU_1720, cell wall surface anchored protein
- Sauraur_010100000159, iron (Fe3+) ABC superfamily ATP binding cassette transporter, membrane protein
- Sauraur_010100004332, LPXTG cell wall surface anchor protein
- Sauraur_010100001863, map protein, programmed frameshift
- Sauraur_010100013808, iron (Fe3+) ABC superfamily ATP binding cassette transporter, ABC protein
- isdA (USA300HOU_1064), iron (Fe2+)-regulated surface determinant protein IsdA
- Sauraur_010100000154, siderophore transport protein
- USA300HOU_0124, iron (Fe3+) ABC transporter membrane protein
- USA300HOU_0125, iron (Fe3+) ABC transporter membrane protein
- USA300HOU_0759, iron (Fe+3) ABC transporter membrane protein
- USA300HOU_2172, major facilitator transporter
- USA300HOU_0670, iron (Fe3+) ABC transporter membrane protein
- Sauraur_010100006998, extracellular matrix protein-binding protein
- Sauraur_010100009561, MFS family major facilitator transporter
- USA300HOU_1942, cell surface protein MapW2
- USA300HOU_0126, iron (Fe3+) ABC transporter binding protein
- Sauraur_010100000149, lipoprotein
- Sauraur_010100012324, putative ferrichrome-binding lipoprotein precursor
- USA300HOU_2266, iron (Fe+3) ABC transporter binding protein
